Category: Cases constitutive
Organism: Homo sapiens
Source: UniProt tissue, tissue

Members (4):
1. PRKAR1A, PRKAR1B, PRKAR2A, PRKAR2B